MERTK (c-mer proto-oncogene tyrosine kinase)
Signalling relations curated in SPIKE. Organism: Homo sapiens.

- Member of: RTKs (family)